MNXR113405: tetramethylammonium:[Co(I) corrinoid protein] Co-methyltransferase

Reaction: trimethylamine (MNXM1094294) + Methyl-Co(III) corrinoid protein (MNXM5822) = H(+) (MNXM1) + tetramethylammonium (MNXM22029) + Co(I) corrinoid protein (MNXM5691)
Mass and charge balanced.
Compounds:
- trimethylamine (MNXM1094294; chebi:58389), C3H10N, charge 1, SMILES C[NH+](C)C
- Methyl-Co(III) corrinoid protein (MNXM5822; keggC:C06020), C20H3CoN4*21, charge 1, SMILES [*]/C1=C2/N=C(/C([*])=C3\N=C(/C([*])=C4\N([Co+]C)C([*])(C([*])([*])C4([*])[*])C4([*])N=C1C([*])([*])C4([*])[*])C([*])([*])C3([*])[*])C([*])([*])C2([*])[*]
- H(+) (MNXM1; mnx:PROTON), H, charge 1, SMILES [H+]
- tetramethylammonium (MNXM22029; chebi:46020), C4H12N, charge 1, SMILES C[N+](C)(C)C
- Co(I) corrinoid protein (MNXM5691; keggC:C06021), C19CoN4*21, charge 0, SMILES [*]/C1=C2/N=C(/C([*])=C3\N=C(/C([*])=C4\N([Co])C([*])(C([*])([*])C4([*])[*])C4([*])N=C1C([*])([*])C4([*])[*])C([*])([*])C3([*])[*])C([*])([*])C2([*])[*]
EC numbers: 2.1.1.252 (tetramethylammonium--corrinoid protein Co-methyltransferase)

The same reaction in each source database:
- KEGG R10017 (tetramethylammonium:[Co(I) corrinoid protein] Co-methyltransferase): Tetramethylammonium + Co(I) corrinoid protein <=> Trimethylamine + Methyl-Co(III) corrinoid protein
- ModelSEED rxn39971 (tetramethylammonium:[Co(I) corrinoid protein] Co-methyltransferase): H+ + Corrinoid + artilacer = (CH3)3N + Methylcorrinoid
